somatostatin receptor 1
KEGG ortholog K04217
Symbol: SSTR1

Pathways
cAMP signaling pathway (map04024)
Neuroactive ligand-receptor interaction (map04080)
Hormone signaling (map04081)
Growth hormone synthesis, secretion and action (map04935)

Functional classification
KEGG Orthology (KO) > Brite Hierarchies > Protein families: signaling and cellular processes > G protein-coupled receptors
G protein-coupled receptors > Rhodopsin family > Peptide > Somatostatin

Genes in model organisms
Homo sapiens (human): SSTR1
Mus musculus (house mouse): Sstr1
Rattus norvegicus (rat): Sstr1
Danio rerio (zebrafish): sstr1b, sstr1a

Cross-references
GO: 0004994

References
Yamada Y et al. Cloning and functional characterization of a family of human and mouse somatostatin receptors expressed in brain, gastrointestinal tract, and kidney. Proc Natl Acad Sci U S A 89:251-5 (1992) PMID:1346068
